EC 2.5.1.151: alkylcobalamin dealkylase (BRENDA)
Synonyms: alkylcobalamin reductase, alkylcobalamin:glutathione S-alkyltransferase, cblC, MMACHC

Kim, J.; Hannibal, L.; Gherasim, C.; Jacobsen, D.W.; Banerjee, R. A human vitamin B12 trafficking protein uses glutathione transferase activity for processing alkylcobalamins (2009), J. Biol. Chem., 284, 33418-33424 .
Organisms: Homo sapiens
Protein: MMACHC (Q9Y4U1)
Natural substrates and products: an alkylcobalamin + [alkylcobalamin reductase] + glutathione -> cob(I)alamin-[alkylcobalamin reductase] + an S-alkylglutathione (the enzyme is involved in the cobalamin-processing pathway. It acts as a a cytosolic cobalamin trafficking chaperone)
Substrates and products: 5'-deoxyadenosylcobalamin + [alkylcobalamin reductase] + glutathione -> cob(I)alamin-[alkylcobalamin reductase] + S-5'-deoxyadenosylglutathione (the enzyme can bind internalized alkylcobalamins and process them to cob(I)alamin using the thiolate of glutathione for nucleophilic displacement. The product remains bound to the protein, and, following its oxidation to cob(II)alamin, is transferred by the enzyme, together with its interacting partner MMADHC (a cytosolic cobalamin trafficking chaperone), directly to downstream enzymes involved in adenosylcobalamin and methylcobalamin biosynthesis. Biologically relevant thiols, e.g. cysteine and homocysteine, cannot substitute for glutathione); butyrylcobalamin + [alkylcobalamin reductase] + glutathione -> cob(I)alamin-[alkylcobalamin reductase] + S-butyrylglutathione (the enzyme can bind internalized alkylcobalamins and process them to cob(I)alamin using the thiolate of glutathione for nucleophilic displacement. The product remains bound to the protein, and, following its oxidation to cob(II)alamin, is transferred by the enzyme, together with its interacting partner MMADHC, directly to downstream enzymes involved in adenosylcobalamin and methylcobalamin biosynthesis. Biologically relevant thiols, e.g. cysteine and homocysteine, cannot substitute for glutathione); ethylcobalamin + [alkylcobalamin reductase] + glutathione -> cob(I)alamin-[alkylcobalamin reductase] + S-ethylglutathione (the enzyme can bind internalized alkylcobalamins and process them to cob(I)alamin using the thiolate of glutathione for nucleophilic displacement. The product remains bound to the protein, and, following its oxidation to cob(II)alamin, is transferred by the enzyme, together with its interacting partner MMADHC, directly to downstream enzymes involved in adenosylcobalamin and methylcobalamin biosynthesis. Biologically relevant thiols, e.g. cysteine and homocysteine, cannot substitute for glutathione); hexylcobalamin + [alkylcobalamin reductase] + glutathione -> cob(I)alamin-[alkylcobalamin reductase] + S-hexylglutathione (the enzyme can bind internalized alkylcobalamins and process them to cob(I)alamin using the thiolate of glutathione for nucleophilic displacement. The product remains bound to the protein, and, following its oxidation to cob(II)alamin, is transferred by the enzyme, together with its interacting partner MMADHC, directly to downstream enzymes involved in adenosylcobalamin and methylcobalamin biosynthesis. Biologically relevant thiols, e.g. cysteine and homocysteine, cannot substitute for glutathione); methylcobalamin + [alkylcobalamin reductase] + glutathione -> cob(I)alamin-[alkylcobalamin reductase] + S-methylglutathione (the enzyme can bind internalized alkylcobalamins and process them to cob(I)alamin using the thiolate of glutathione for nucleophilic displacement. The product remains bound to the protein, and, following its oxidation to cob(II)alamin, is transferred by the enzyme, together with its interacting partner MMADHC, directly to downstream enzymes involved in adenosylcobalamin and methylcobalamin biosynthesis. Biologically relevant thiols, e.g. cysteine and homocysteine, cannot substitute for glutathione); in addition to its dealkylase function, the enzyme also catalyses a decyanase reaction with cyanocobalamin, cf. EC 1.16.1.6, cyanocobalamin reductase (cyanide-eliminating); pentylcobalamin + [alkylcobalamin reductase] + glutathione -> cob(I)alamin-[alkylcobalamin reductase] + S-pentylglutathione (the enzyme can bind internalized alkylcobalamins and process them to cob(I)alamin using the thiolate of glutathione for nucleophilic displacement. The product remains bound to the protein, and, following its oxidation to cob(II)alamin, is transferred by the enzyme, together with its interacting partner MMADHC, directly to downstream enzymes involved in adenosylcobalamin and methylcobalamin biosynthesis. Biologically relevant thiols, e.g. cysteine and homocysteine, cannot substitute for glutathione)
Substrates and products: propylcobalamin + [alkylcobalamin reductase] + glutathione -> cob(I)alamin-[alkylcobalamin reductase] + S-propyglutathione (the enzyme can bind internalized alkylcobalamins and process them to cob(I)alamin using the thiolate of glutathione for nucleophilic displacement. The product remains bound to the protein, and, following its oxidation to cob(II)alamin, is transferred by the enzyme, together with its interacting partner MMADHC, directly to downstream enzymes involved in adenosylcobalamin and methylcobalamin biosynthesis. Biologically relevant thiols, e.g. cysteine and homocysteine, cannot substitute for glutathione)
kcat: 0.022 s-1 for hexylcobalamin (pH 8.0, 20°C); 0.024 s-1 for pentylcobalamin (pH 8.0, 20°C); 0.036 s-1 for butyrylcobalamin (pH 8.0, 20°C); 0.13 s-1 for propylcobalamin (pH 8.0, 20°C); 0.174 s-1 for 5'-deoxyadenosylcobalamin (pH 8.0, 20°C); 1.86 s-1 for ethylcobalamin (pH 8.0, 20°C); 11.7 s-1 for methylcobalamin (pH 8.0, 20°C)
Function: evolution (the enzyme does not appear to be a sequence relative of either enzyme class and may have arisen by convergent evolution); metabolism (the enzyme is involved in the cobalamin-processing pathway)
Localisation: cytosol
Names used: MMACHC

Koutmos, M.; Gherasim, C.; Smith, J.; Banerjee, R. Structural basis of multifunctionality in a vitamin B 12-processing enzyme (2011), J. Biol. Chem., 286, 29780-29787 .
Organisms: Homo sapiens
Protein: MMACHC (Q9Y4U1)
Cofactors: the enzyme also catalyzes the reductive decyanation of cyanocob(III)alamin in the presence of FMN/FAD and NADPH, cf. EC 1.16.1.6, cyanocobalamin reductase (cyanide-eliminating)
Function: evolution (in addition to its dealkylase function, the enzyme also catalyses a decyanase reaction with cyanocobalamin, cf. EC 1.16.1.6, cyanocobalamin reductase (cyanide-eliminating). The enzyme represents an example of evolutionary adaptation of a common structural platform to perform diverse chemistries)
Molecular weight: 28900 Da (His-tagged recombinant truncated human protein (t-CblC), t-CblC is the predominant, if not only, form of CblC)
Thermal stability: 41.5 °C (full-length protein CblC); 46.6 °C (truncated protein (t-CblC))
Crystal structure: crystallization of apo- and cobalamin-bound forms, cocrystallization of truncated CblCDELTAC44 with methylcobalamin, vapor diffusion method
Names used: cblC

Deme, J.C.; Miousse, I.R.; Plesa, M.; Kim, J.C.; Hancock, M.A.; Mah, W.; Rosenblatt, D.S.; Coulton, J.W. Structural features of recombinant MMADHC isoforms and their interactions with MMACHC, proteins of mammalian vitamin B12 metabolism (2012), Mol. Genet. Metab., 107, 352-362 .
Organisms: Homo sapiens
Protein: MMACHC (Q9Y4U1)
Function: metabolism (together with its interacting partner MMADHC, the enzyme is involved in vitamin B12 metabolism. The function of MMADHC is exerted through its structured C-terminal domain via interactions with MMACHC)
Subunits: monomer
Names used: MMACHC

Hannibal, L.; Kim, J.; Brasch, N.E.; Wang, S.; Rosenblatt, D.S.; Banerjee, R.; Jacobsen, D.W. Processing of alkylcobalamins in mammalian cells A role for the MMACHC (cblC) gene product (2009), Mol. Genet. Metab., 97, 260-266 .
Organisms: Bos taurus, Homo sapiens
Protein: MMACHC (Q5E9C8) [Bos taurus]; MMACHC (Q9Y4U1) [Homo sapiens]
Natural substrates and products: an alkylcobalamin + [alkylcobalamin reductase] + glutathione -> cob(I)alamin-[alkylcobalamin reductase] + an S-alkylglutathione (the CblC protein is responsible for alkylcobalamins dealkylation in mammalian cells) [Homo sapiens, Bos taurus]
Substrates and products: 5'-deoxyadenosylcobalamin + [alkylcobalamin reductase] + glutathione -> cob(I)alamin-[alkylcobalamin reductase] + S-5'-deoxyadenosylglutathione [Homo sapiens, Bos taurus]; butyrylcobalamin + [alkylcobalamin reductase] + glutathione -> cob(I)alamin-[alkylcobalamin reductase] + S-butyrylglutathione [Homo sapiens, Bos taurus]; ethylcobalamin + [alkylcobalamin reductase] + glutathione -> cob(I)alamin-[alkylcobalamin reductase] + S-ethylglutathione [Homo sapiens, Bos taurus]; hexylcobalamin + [alkylcobalamin reductase] + glutathione -> cob(I)alamin-[alkylcobalamin reductase] + S-hexylglutathione [Homo sapiens, Bos taurus]; methylcobalamin + [alkylcobalamin reductase] + glutathione -> cob(I)alamin-[alkylcobalamin reductase] + S-methylglutathione [Homo sapiens, Bos taurus]; pentylcobalamin + [alkylcobalamin reductase] + glutathione -> cob(I)alamin-[alkylcobalamin reductase] + S-pentylglutathione [Homo sapiens, Bos taurus]; propylcobalamin + [alkylcobalamin reductase] + glutathione -> cob(I)alamin-[alkylcobalamin reductase] + S-propyglutathione [Homo sapiens, Bos taurus]
Source tissue: aortic endothelial cell [Bos taurus]; skin fibroblast [Homo sapiens]
Names used: cblC [Homo sapiens, Bos taurus]; MMACHC [Homo sapiens, Bos taurus]